iRhto1108C (BioModels MODEL2408140001): Glycosylphosphatidylinositol(GPI)-anchor biosynthesis
Organism: an unnamed organism
10 reactions and 15 genes.
The model assigns no subsystems; reactions are grouped by the KEGG pathway of their KEGG reaction, so a group may be only a fragment of its pathway.

1. GPI bionsynthesis, step 1, EC 2.4.1.198
   1-Phosphatidyl-1D-myo-inositol + UDP-N-acetyl-alpha-D-glucosamine -> 6-(N-acetyl-alpha-D-glucosaminyl)-1-phosphatidyl-1D-myo-inositol + H+ + UDP  (cytoplasm)
   Genes: SPT14 and GPI2 and GPI15 and (TRUE or GPI1)

2. GPI bionsynthesis, step 2, EC 3.5.1.89
   6-(N-acetyl-alpha-D-glucosaminyl)-1-phosphatidyl-1D-myo-inositol + H2O -> acetate + 6-(alpha-D-glucosaminyl)-1-phosphatidyl-1D-myo-inositol + H+  (cytoplasm)
   Genes: GPI12

3. GPI bionsynthesis, step 3, EC 2.3.-.-
   6-(alpha-D-glucosaminyl)-1-phosphatidyl-1D-myo-inositol [cytoplasm] + H+ [endoplasmic reticulum] + palmitoyl-CoA [endoplasmic reticulum] -> (GlcN)1 (Ino(acyl)-P)1 [endoplasmic reticulum] + CoA [endoplasmic reticulum]
   Genes: GWT1

4. GPI bionsynthesis, step 4, EC 2.4.1.-
   (GlcN)1 (Ino(acyl)-P)1 + dolichyl D-mannosyl phosphate -> (GlcN)1 (Ino(acyl)-P)1 (Man)1 + dolichyl phosphate + H+  (endoplasmic reticulum)
   Genes: GPI18

5. GPI bionsynthesis, step 5, EC 2.7.-.-
   (GlcN)1 (Ino(acyl)-P)1 (Man)1 + Phosphatidylethanolamine -> (GlcN)1 (Ino(acyl)-P)1 (Man)1 (EtN)1 (P)1 + Diacylglycerol  (endoplasmic reticulum)
   Genes: GPI14 or (GPI14 and MCD4)

6. GPI bionsynthesis, step 6, EC 2.4.1.-
   (GlcN)1 (Ino(acyl)-P)1 (Man)1 (EtN)1 (P)1 + dolichyl D-mannosyl phosphate -> (GlcN)1 (Ino(acyl)-P)1 (Man)2 (EtN)1 (P)1 + dolichyl phosphate + H+  (endoplasmic reticulum)
   Genes: GPI18

7. GPI bionsynthesis, step 7, EC 2.4.1.-
   (GlcN)1 (Ino(acyl)-P)1 (Man)2 (EtN)1 (P)1 + dolichyl D-mannosyl phosphate -> (GlcN)1 (Ino(acyl)-P)1 (Man)3 (EtN)1 (P)1 + dolichyl phosphate + H+  (endoplasmic reticulum)
   Genes: GPI10

8. GPI bionsynthesis, step 8A, EC 2.4.1.-
   (GlcN)1 (Ino(acyl)-P)1 (Man)3 (EtN)1 (P)1 + dolichyl D-mannosyl phosphate -> (GlcN)1 (Ino(acyl)-P)1 (Man)4 (EtN)1 (P)1 + dolichyl phosphate + H+  (endoplasmic reticulum)
   Genes: SMP3

9. GPI bionsynthesis, step 8B, EC 2.7.-.-
   (GlcN)1 (Ino(acyl)-P)1 (Man)3 (EtN)1 (P)1 + phosphatidylethanolamine -> (GlcN)1 (Ino(acyl)-P)1 (Man)3 (EtN)2 (P)2 + 1,2-Diacyl-sn-glycerol  (endoplasmic reticulum)
   Genes: GPI11 or GPI13

10. GPI bionsynthesis, step 10A, EC 2.7.-.-
   (GlcN)1 (Ino(acyl)-P)1 (Man)4 (EtN)2 (P)2 + Phosphatidylethanolamine -> Diacylglycerol + (GlcN)1 (Ino(acyl)-P)1 (Man)4 (EtN)3 (P)3  (endoplasmic reticulum)
   Genes: LAS21 or GPI11

Genes: SPT14, GPI2, GPI15, TRUE, GPI1, GPI12, GWT1, GPI18, GPI14, MCD4, GPI10, SMP3, LAS21, GPI11, GPI13